H2BC17 (Homo sapiens): relations recorded in PhosphoSitePlus

H2BC17 has its phosphorylation controlled by AURKB [PMID 21253578, 22267324, 22617229, 24719451, 25884760, 27251275].